Araf (MGI:MGI:88065)
GO-CAM causal activity model. Organism: Mus musculus.

Annotated activities:
- Araf has protein binding; input Nras [physical interaction: PMID 9488663]
Other statements:
- Araf (located in mitochondrion (part of cultured cell)) [direct assay: PMID 12931191]